Enzyme: starch synthase (glycosyl-transferring)
EC 2.4.1.21
Class: Transferases > Glycosyltransferases > Hexosyltransferases
Systematic name: ADP-alpha-D-glucose:(1->4)-alpha-D-glucan 4-alpha-D-glucosyltransferase
Also called: ADP-glucose---starch glucosyltransferase; adenosine diphosphate glucose-starch glucosyltransferase; adenosine diphosphoglucose-starch glucosyltransferase; ADP-glucose starch synthase; ADP-glucose transglucosylase; ADP-glucose-starch glucosyltransferase; ADPG starch synthetase; ADPG-starch glucosyltransferase; starch synthetase; ADP-glucose:1,4-alpha-D-glucan 4-alpha-D-glucosyltransferase

Reaction
ADP-alpha-D-glucose + [(1->4)-alpha-D-glucosyl]n = ADP + [(1->4)-alpha-D-glucosyl]n+1

Reactions in KEGG
1,4-alpha-D-Glucan(n) + ADP-glucose <=> 1,4-alpha-D-Glucan(n+1) + ADP (R06049)
ADP-glucose + Amylose <=> ADP + Amylose (R02421)

Substrates
ADP-alpha-D-glucose; [(1->4)-alpha-D-glucosyl]n

Products
ADP; [(1->4)-alpha-D-glucosyl]n+1

Pathways
Starch and sucrose metabolism (map00500)
Metabolic pathways (map01100)
Biosynthesis of secondary metabolites (map01110)

Comment
The accepted name varies according to the source of the enzyme and the nature of its synthetic product, e.g. starch synthase, bacterial glycogen synthase. Similar to EC 2.4.1.11 [glycogen(starch) synthase] but the preferred or mandatory nucleoside diphosphate sugar substrate is ADP-alpha-D-glucose. The entry covers starch and glycogen synthases utilizing ADP-alpha-D-glucose.

Orthologs
starch synthase (glgA, K00703): Arabidopsis SS3, SS2, SS4, SS1; E. coli glgA

History
EC 2.4.1.21 created 1965

References
Chambers J and Elbein AD. Biosynthesis of glucans in mung bean seedlings. Formation of beta-(1,4)-glucans from GDP-glucose and beta-(1,3)-glucans from UDP-glucose. Arch Biochem Biophys 138:620-31 (1970) PMID:4317490
FRYDMAN RB and CARDINI CE. STUDIES ON ADENOSINE DIPHOSPHATE D-GLUCOSE: ALPHA-1,4-GLUCAN ALPHA-4-GLUCOSYLTRANSFERASE OF SWEET-CORN ENDOSPERM. Biochim Biophys Acta 96:294-303 (1965) PMID:14298833
GREENBERG E and PREISS J. BIOSYNTHESIS OF BACTERIAL GLYCOGEN. II. PURIFICATION AND PROPERTIES OF THE ADENOSINE DIPHOSPHOGLUCOSE:GLYCOGEN TRANSGLUCOSYLASE OF ARTHROBACTER SPECIES NRRL B1973. J Biol Chem 240:2341-8 (1965) PMID:14304835
LELOIR LF et al. Starch and oligosaccharide synthesis from uridine diphosphate glucose. J Biol Chem 236:636-41 (1961) PMID:13760681
Preiss J et al. Regulatory mechanisms in the biosynthesis of alpha-1,4-glucans in bacteria and plants. In: Whelan WJ, Schultz J (eds). Miami Winter Symposia. Vol. 1. Utrecht: North Holland; 1970. p. 122-138.
